Biosynthesis of turnerbactin in Teredinibacter turnerae T7901

Organism: Teredinibacter turnerae T7901 (NCBI taxon 377629)
Biosynthetic class: NRPS, Type I
Locus: CP001614.2, positions 4483386-4507022
Annotation: completeness unknown, quality questionable.

Compounds
turnerbactin: bioactivity: siderophore

Genes, in cluster order
TERTU_4055 (ACR11143.1; 648 aa, + strand): TonB-dependent receptor. predicted role: transport
TERTU_4056 (ACR14351.1; 87 aa, + strand): conserved hypothetical protein
TERTU_4057 (ACR13884.1; 100 aa, + strand): conserved hypothetical protein
TERTU_4058 (ACR13425.1; 550 aa, + strand): PepSY-associated TM helix domain protein
dhbC (TERTU_4059, ACR13729.1; 394 aa, + strand): isochorismate synthase DhbC. predicted role: biosynthetic, additional; domains EntC; EC 5.4.4.2
entE (TERTU_4060, ACR11042.1; 538 aa, + strand): Enterobactin synthetase component E/2,3-dihydroxybenzoate-AMP ligase. predicted role: biosynthetic, additional; domain order AMP-binding; EC 2.7.7.58
dhbB (TERTU_4061, ACR10711.1; 292 aa, + strand): isochorismatase. predicted role: biosynthetic, additional; domain order PP-binding; EC 3.3.2.1
dhbA (TERTU_4062, ACR12253.1; 255 aa, + strand): 2,3-dihydro-2,3-dihydroxybenzoate dehydrogenase. predicted role: biosynthetic, additional; domain order PKS_KR; EC 1.3.1.28
TERTU_4063 (ACR11867.1; 389 aa, + strand): efflux transporter, RND family, MFP subunit. predicted role: transport
TERTU_4064 (ACR11213.1; 1047 aa, + strand): RND transporter, HAE1 family. predicted role: transport
TERTU_4065 (ACR10707.1; 445 aa, + strand): putative enterochelin esterase. predicted role: biosynthetic, additional; domains PF00561
TERTU_4066 (ACR12481.1; 85 aa, + strand): MbtH-like protein. predicted role: biosynthetic, additional
TERTU_4068 (ACR13598.1; 417 aa, + strand): putative enterobactin exporter EntS. predicted role: transport

References: PMID 24146831